DHRS3
Organism: Homo sapiens
Identifier: O75911
Protein name: Short-chain dehydrogenase/reductase 3

Regulation collected from pathway and interaction resources:
1. Signalling regulators without a cited paper, each activates DHRS3: TP63 [Wang]
2. TP53 (Cellular tumor antigen p53) induces transcription of DHRS3 [ExTRI, JASPAR, NTNU.Curated, PAZAR, ReMap, DoRothEA confidence B; PMID 20543567, 21394211]
3. AR (Androgen receptor) regulates transcription of DHRS3 [HTRIdb; PMID 20610535]
4. FOXP3 (Forkhead box protein P3) regulates transcription of DHRS3 [HTRIdb; PMID 20554955]
5. SMARCA4 (SWI/SNF-related matrix-associated actin-dependent regulator of chromatin subfamily A member 4) regulates transcription of DHRS3 [PAZAR; PMID 19505939]
6. hsa-miR-3074-5p targets the mRNA of DHRS3 [miRTarBase; PMID 33902658]

Intercellular roles and location: intracellular, transmembrane, transmembrane predicted